wighteone and luteone biosynthesis

Source: MetaCyc pathway diagram

Processes:
1. NADPH + H+ + O2 + genistein => H2O + NADP+ + 2'-hydroxygenistein
   catalysed by: isoflavone-2'-hydroxylase; isoflavone 2'-hydroxylase
2. DMAPP + 2'-hydroxygenistein => diphosphate + luteone
   catalysed by: DMAPP:isoflavone dimethylallyl transferase
3. DMAPP + 2'-hydroxygenistein => phaseoluteone + diphosphate
4. DMAPP + genistein => diphosphate + lupiwighteone
5. DMAPP + genistein => diphosphate + isowighteone
6. DMAPP + genistein => diphosphate + wighteone
   catalysed by: DMAPP:isoflavone dimethylallyl transferase

Identifier: PWY-4502
